Ligand: Psen2
Organism: Mus musculus
Protein name: Presenilin-2

Receptors in cell-cell communication lists:
1. Notch2 (Neurogenic locus notch homolog protein 2): listed by CellTalkDB; PMID 30059908